Isopentenyl diphosphate biosynthesis via DXP pathway in Nitrosomonas europaea (strain ATCC 19718 / CIP 103999 / KCTC 2705 / NBRC 14298)

Class: Isoprenoid biosynthesis

Sub-pathway: isopentenyl diphosphate from 1-deoxy-D-xylulose 5-phosphate
Step 1 of 6: 1-deoxy-D-xylulose 5-phosphate reductoisomerase, gene dxr (NE1712), UniProt Q82U01, EC 1.1.1.267
  1-deoxy-D-xylulose 5-phosphate + NADPH + H(+) => 2-C-methyl-D-erythritol 4-phosphate + NADP(+) [RHEA:13717]
  Cofactors: Mg(2+), Mn(2+)
  Evidence for the pathway: by sequence model
Step 2 of 6: 2-C-methyl-D-erythritol 4-phosphate cytidylyltransferase, gene ispD (NE1412), UniProt Q82UR9, EC 2.7.7.60
  2-C-methyl-D-erythritol 4-phosphate + CTP + H(+) = 4-CDP-2-C-methyl-D-erythritol + diphosphate [RHEA:13429]
  Evidence for the pathway: by sequence model
Step 3 of 6: 4-diphosphocytidyl-2-C-methyl-D-erythritol kinase, gene ispE (NE1827), UniProt Q82TQ3, EC 2.7.1.148
  4-CDP-2-C-methyl-D-erythritol + ATP = 4-CDP-2-C-methyl-D-erythritol 2-phosphate + ADP + H(+) [RHEA:18437]
  Evidence for the pathway: by sequence model
Step 4 of 6: 2-C-methyl-D-erythritol 2,4-cyclodiphosphate synthase, gene ispF (NE1402), UniProt Q82US7, EC 4.6.1.12
  4-CDP-2-C-methyl-D-erythritol 2-phosphate = 2-C-methyl-D-erythritol 2,4-cyclic diphosphate + CMP [RHEA:23864]
  Cofactors: a divalent metal cation
  Function: Involved in the biosynthesis of isopentenyl diphosphate (IPP) and dimethylallyl diphosphate (DMAPP), two major building blocks of isoprenoid compounds. Catalyzes the conversion of 4-diphosphocytidyl-2-C-methyl-D-erythritol 2-phosphate (CDP-ME2P) to 2-C-methyl-D-erythritol 2,4-cyclodiphosphate (ME-CPP) with a corresponding release of cytidine 5-monophosphate (CMP).
  Evidence for the pathway: by sequence model
Step 5 of 6: 4-hydroxy-3-methylbut-2-en-1-yl diphosphate synthase (flavodoxin), gene ispG (NE0148/NE0149), UniProt Q82XV0, EC 1.17.7.3
  (2E)-4-hydroxy-3-methylbut-2-enyl diphosphate + oxidized [flavodoxin] + H2O + 2 H(+) = 2-C-methyl-D-erythritol 2,4-cyclic diphosphate + reduced [flavodoxin] [RHEA:43604]
  Cofactors: [4Fe-4S] cluster
  Function: Converts 2C-methyl-D-erythritol 2,4-cyclodiphosphate (ME-2,4cPP) into 1-hydroxy-2-methyl-2-(E)-butenyl 4-diphosphate.
  Evidence for the pathway: by sequence model
Step 6 of 6: 4-hydroxy-3-methylbut-2-enyl diphosphate reductase, gene ispH (NE0649), UniProt Q82WM1, EC 1.17.7.4
  isopentenyl diphosphate + 2 oxidized [2Fe-2S]-[ferredoxin] + H2O = (2E)-4-hydroxy-3-methylbut-2-enyl diphosphate + 2 reduced [2Fe-2S]-[ferredoxin] + 2 H(+) [RHEA:24488]
  dimethylallyl diphosphate + 2 oxidized [2Fe-2S]-[ferredoxin] + H2O = (2E)-4-hydroxy-3-methylbut-2-enyl diphosphate + 2 reduced [2Fe-2S]-[ferredoxin] + 2 H(+) [RHEA:24825]
  Cofactors: [4Fe-4S] cluster
  Function: Catalyzes the conversion of 1-hydroxy-2-methyl-2-(E)-butenyl 4-diphosphate (HMBPP) into a mixture of isopentenyl diphosphate (IPP) and dimethylallyl diphosphate (DMAPP). Acts in the terminal step of the DOXP/MEP pathway for isoprenoid precursor biosynthesis.
  Evidence for the pathway: by sequence model
